MNXR206829: reaction in the MetaNetX namespace

Reaction: adenosine 3',5'-bisphosphate + keratan sulfate II biosynthesis, precursor 9 + H(+) = 3'-phosphoadenylyl sulfate + keratan sulfate II biosynthesis, precursor 8
Mass and charge balanced.

The same reaction in each source database:
- VMH S6T2g: keratan sulfate II biosynthesis, precursor 8 + Phosphoadenosine phosphosulfate => h + keratan sulfate II biosynthesis, precursor 9 + adenosine 3,5-bismonophosphate(4-)
